Regulated entity: BID
Type: protein
Organism: Homo sapiens
Identifier: P55957
Protein name: BH3-interacting domain death agonist

Curated causal relations that act on it:
ER stress (stimulus) up-regulates BID (indirect).
  Evidence (PMID 22492984; Homo sapiens): Exposure to stress results in the induction of bh3-only proteins, which neutralise the pro-survival proteins

MTCH2 (Mitochondrial carrier homolog 2) up-regulates BID by binding.
  Evidence (PMID 21295084; Homo sapiens): Mtch2/mimp and its role in bid recruitment may synergise with cl-induced mitosome formation to facilitate momp.

CASP8 (Caspase-8) up-regulates the activity of BID by cleavage at Asp60 (GYDELQTdGNRSSHS).
  Evidence (PMID 9727492; Homo sapiens, MCF-7 cell): Caspase-8 cleaves bid at aspartic acid residue 60 (asp60) cleavage of bid by casp8 releases its potent proapoptotic activity

Caspase 8 complex (complex: CASP8) up-regulates the activity of BID by cleavage at Asp60 (GYDELQTdGNRSSHS).
  Evidence (PMID 9727492; Homo sapiens, MCF-7 cell): Caspase-8 cleaves bid at aspartic acid residue 60 (asp60) cleavage of bid by casp8 releases its potent proapoptotic activity

Caspase-2 PIDDosome (complex: CASP2, CRADD, PIDD1) up-regulates the activity of BID by cleavage.
  Evidence (PMID 20158568; Homo sapiens): Inactive caspase-2 monomers are recruited to the PIDDosome in response to certain cellular stresses. This results in dimerization and activation of caspase-2. Caspase-2 cleaves and activates Bid to induce MOMP eventually resulting in activation of executioner caspases by caspase-9-mediated cleavage.

CSNK1A1 (Casein kinase I isoform alpha) up-regulates the activity of BID by phosphorylation at Ser64 (LQTDGNRsSHSRLGR), Thr59 (EGYDELQtDGNRSSH).
  Evidence (PMID 11583622; Homo sapiens, HeLa cell): Here we report that Bid is phosphorylated by casein kinase I (CKI) and casein kinase II (CKII). Inhibition of CKI and CKII accelerated Fas-mediated apoptosis and Bid cleavage, whereas hyperactivity of the kinases delayed apoptosis.   These results suggest that residues S61, S64, and to a much lesser extent T58 are sites of phosphorylation of Bid.

CSNK1E (Casein kinase I isoform epsilon) up-regulates the activity of BID by phosphorylation at Thr59 (EGYDELQtDGNRSSH), Ser64 (LQTDGNRsSHSRLGR).
  Evidence (PMID 11583622; Homo sapiens, HeLa cell): Here we report that Bid is phosphorylated by casein kinase I (CKI) and casein kinase II (CKII). Inhibition of CKI and CKII accelerated Fas-mediated apoptosis and Bid cleavage, whereas hyperactivity of the kinases delayed apoptosis.   These results suggest that residues S61, S64, and to a much lesser extent T58 are sites of phosphorylation of Bid.

CSNK2A1 (Casein kinase II subunit alpha) up-regulates the activity of BID by phosphorylation at Ser64 (LQTDGNRsSHSRLGR), Thr59 (EGYDELQtDGNRSSH).
  Evidence (PMID 11583622; Homo sapiens, HeLa cell): Here we report that Bid is phosphorylated by casein kinase I (CKI) and casein kinase II (CKII). Inhibition of CKI and CKII accelerated Fas-mediated apoptosis and Bid cleavage, whereas hyperactivity of the kinases delayed apoptosis.   These results suggest that residues S61, S64, and to a much lesser extent T58 are sites of phosphorylation of Bid.

CSNK2A2 (Casein kinase II subunit alpha') up-regulates the activity of BID by phosphorylation at Thr59 (EGYDELQtDGNRSSH), Ser64 (LQTDGNRsSHSRLGR).
  Evidence (PMID 11583622; Homo sapiens, HeLa cell): Here we report that Bid is phosphorylated by casein kinase I (CKI) and casein kinase II (CKII). Inhibition of CKI and CKII accelerated Fas-mediated apoptosis and Bid cleavage, whereas hyperactivity of the kinases delayed apoptosis.   These results suggest that residues S61, S64, and to a much lesser extent T58 are sites of phosphorylation of Bid.

CSNK2B (Casein kinase II subunit beta) up-regulates the activity of BID by phosphorylation at Ser64 (LQTDGNRsSHSRLGR), Thr59 (EGYDELQtDGNRSSH).
  Evidence (PMID 11583622; Homo sapiens, HeLa cell): Here we report that Bid is phosphorylated by casein kinase I (CKI) and casein kinase II (CKII). Inhibition of CKI and CKII accelerated Fas-mediated apoptosis and Bid cleavage, whereas hyperactivity of the kinases delayed apoptosis.   These results suggest that residues S61, S64, and to a much lesser extent T58 are sites of phosphorylation of Bid.

MAPK8 (Mitogen-activated protein kinase 8) up-regulates the activity of BID by phosphorylation at Thr59 (EGYDELQtDGNRSSH).
  Evidence (PMID 25077544; Homo sapiens): (b) Phosphorylation of Bid at Thr59 by JNK1 and JNK2 (in vitro kinase assay).

MAPK9 (Mitogen-activated protein kinase 9) up-regulates the activity of BID by phosphorylation at Thr59 (EGYDELQtDGNRSSH).
  Evidence (PMID 25077544; Homo sapiens): (c) The phosphorylation of recombinant Bid by JNK2 (in vitro kinase assay) prevents its cleavage by caspase-8

hsa-miR-491-5p (microRNA) increases the expression of BID by post transcriptional regulation.
  Evidence (PMID 25299770; Homo sapiens, IGROV-1 cell): MiR-491-5p induces BIM expression, promotes its dephosphorylation, and increases its binding to MCL1, facilitating apoptosis in IGROV1-R10 cells.

MTCH2 (Mitochondrial carrier homolog 2) up-regulates BID by relocalization.
  Evidence (PMID 20436477; Homo sapiens; In the experiment they use a truncated BID (tBID)-interacting protein.): Mtch2/mimp (mitochondrial carrier homologue 2/met-induced mitochondrial protein), a novel truncated bid (tbid)-interacting protein, is a surface-exposed outer mitochondrial membrane protein that facilitates the recruitment of tbid to mitochondria

TP53 (Cellular tumor antigen p53) increases the expression of BID by transcriptional regulation.
  Evidence (PMID 16151013; Mus musculus; Nuclear p53): Bid is a p53 primary-response gene.

ATM (Serine-protein kinase ATM) down-regulates the activity of BID by phosphorylation.
  Evidence (PMID 23069655; Homo sapiens): Taken together, these results are consistent with the idea that at low levels of DNA damage ATM phosphorylates Bid to keep it away from the mitochondria resulting in low levels of ROS. Thus, Bid accumulation at the mitochondria, which is negatively regulated by ATM, triggers a metabolic change in mitochondria that includes an increase in ROS and perhaps changes in other metabolites that signal back to the nucleus to regulate gene transcription leading to cell cycle progression (XREF_FIG).

HIF-1 complex (complex: ARNT, HIF1A) represses the expression of BID by transcriptional regulation.
  Evidence (PMID 27692180; Homo sapiens): HIF-1 promotes glycolysis by transcriptionally upregulating GLUT1, GLUT3, HK1, and HK2. HIF-1 also suppresses oxidative phosphorylation by the upregulation of gene expression of BNIP3, BNIP3L, LDHA, and PDK1. In addition, HIF-1 can inhibit apoptosis by suppressing the expression of BID.

ITCH (E3 ubiquitin-protein ligase Itchy homolog) destabilizes BID by ubiquitination.
  Evidence (PMID 20392206; Homo sapiens, HEK-293 cell): The ubiquitin ligase Itch mediates the antiapoptotic activity of epidermal growth factor by promoting the ubiquitylation and degradation of the truncated C-terminal portion of Bid